Organism: Staphylococcus aureus (strain N315)

Sub-pathway: 2-oxobutanoate from L-threonine
Step 1 of 1: L-threonine dehydratase biosynthetic IlvA, gene ilvA (SA1866), UniProt Q7A4H2, EC 4.3.1.19
  L-threonine = 2-oxobutanoate + NH4(+) [RHEA:22108]
  Cofactors: pyridoxal 5'-phosphate
  Function: Catalyzes the anaerobic formation of alpha-ketobutyrate and ammonia from threonine in a two-step reaction. The first step involved a dehydration of threonine and a production of enamine intermediates (aminocrotonate), which tautomerizes to its imine form (iminobutyrate). Both intermediates are unstable and short-lived. The second step is the nonenzymatic hydrolysis of the enamine/imine intermediates to form 2-ketobutyrate and free ammonia. In the low water environment of the cell, the second step is accelerated by RidA (By similarity).

Sub-pathway: L-isoleucine from 2-oxobutanoate
Step 2 of 4: Ketol-acid reductoisomerase (NADP(+)), gene ilvC (SA1861), UniProt P65152, EC 1.1.1.86
  (2R)-2,3-dihydroxy-3-methylbutanoate + NADP(+) = (2S)-2-acetolactate + NADPH + H(+) [RHEA:22068]
  (2R,3R)-2,3-dihydroxy-3-methylpentanoate + NADP(+) = (S)-2-ethyl-2-hydroxy-3-oxobutanoate + NADPH + H(+) [RHEA:13493]
  Cofactors: Mg(2+)
  Function: Involved in the biosynthesis of branched-chain amino acids (BCAA). Catalyzes an alkyl-migration followed by a ketol-acid reduction of (S)-2-acetolactate (S2AL) to yield (R)-2,3-dihydroxy-isovalerate. In the isomerase reaction, S2AL is rearranged via a Mg-dependent methyl migration to produce 3-hydroxy-3-methyl-2-ketobutyrate (HMKB). In the reductase reaction, this 2-ketoacid undergoes a metal-dependent reduction by NADPH to yield (R)-2,3-dihydroxy-isovalerate.
  Evidence for the pathway: by sequence model
Step 3 of 4: Dihydroxy-acid dehydratase, gene ilvD (SA1858), UniProt P65157, EC 4.2.1.9
  (2R)-2,3-dihydroxy-3-methylbutanoate => 3-methyl-2-oxobutanoate + H2O [RHEA:24809]
  (2R,3R)-2,3-dihydroxy-3-methylpentanoate => (S)-3-methyl-2-oxopentanoate + H2O [RHEA:27694]
  Cofactors: [2Fe-2S] cluster, Mg(2+)
  Function: Functions in the biosynthesis of branched-chain amino acids. Catalyzes the dehydration of (2R,3R)-2,3-dihydroxy-3-methylpentanoate (2,3-dihydroxy-3-methylvalerate) into 2-oxo-3-methylpentanoate (2-oxo-3-methylvalerate) and of (2R)-2,3-dihydroxy-3-methylbutanoate (2,3-dihydroxyisovalerate) into 2-oxo-3-methylbutanoate (2-oxoisovalerate), the penultimate precursor to L-isoleucine and L-valine, respectively.
  Evidence for the pathway: by sequence model
Step 4 of 4: Probable branched-chain-amino-acid aminotransferase, gene ilvE (SA0512), UniProt P99138, EC 2.6.1.42
  L-leucine + 2-oxoglutarate = 4-methyl-2-oxopentanoate + L-glutamate [RHEA:18321]
  L-isoleucine + 2-oxoglutarate = (S)-3-methyl-2-oxopentanoate + L-glutamate [RHEA:24801]
  L-valine + 2-oxoglutarate = 3-methyl-2-oxobutanoate + L-glutamate [RHEA:24813]
  Cofactors: pyridoxal 5'-phosphate

Pathway: L-isoleucine biosynthesis (amino-acid biosynthesis) in Staphylococcus aureus (strain N315).
